SNORA16B (Homo sapiens): relations recorded in Comparative Toxicogenomics Database

SNORA16B is affected by Lactic Acid [PMID 30851411]; gold molecular entity [PMID 34973136]; versicolorin A [PMID 32106047].